DOCK7: pathway-derived functional interactions
Reactome functional interaction network. Organism: Homo sapiens.

- DOCK7 acts on [activation] CDC42, RAC1.
- DOCK7 is acted on by [activation] ERBB2, ERBB3, NRG1.